Curated chemical-gene interactions, Comparative Toxicogenomics Database
Organism: Homo sapiens

The compound binds to protein:
- LTB4R2 (PMID 11006272)

Interactions in context:
- CYP1A2 protein results in increased chemical synthesis of the compound metabolite (PMID 12675279)
- CYP2B6 protein results in increased chemical synthesis of the compound metabolite (PMID 12675279)
- CYP2C19 protein results in increased chemical synthesis of the compound metabolite (PMID 12675279)
- CYP2C8 protein affects the metabolism of the compound (PMID 15933212)
- CYP2D6 protein results in increased chemical synthesis of the compound metabolite (PMID 12675279)
- [Nicotinic Acids results in increased activity of HCAR2 protein] promotes the reaction [[KNG1 protein results in increased phosphorylation of and results in increased activity of MAPK1 protein] which results in increased abundance of the compound] (PMID 16674924)
- [Nicotinic Acids results in increased activity of HCAR2 protein] promotes the reaction [[KNG1 protein results in increased phosphorylation of and results in increased activity of MAPK3 protein] which results in increased abundance of the compound] (PMID 16674924)
- [Nicotinic Acids results in increased activity of HCAR2 protein] promotes the reaction [[Uridine Triphosphate results in increased phosphorylation of and results in increased activity of MAPK1 protein] which results in increased abundance of the compound] (PMID 16674924)
- [Nicotinic Acids results in increased activity of HCAR2 protein] promotes the reaction [[Uridine Triphosphate results in increased phosphorylation of and results in increased activity of MAPK3 protein] which results in increased abundance of the compound] (PMID 16674924)
- 2-(2-amino-3-methoxyphenyl)-4H-1-benzopyran-4-one inhibits the reaction [[KNG1 protein results in increased phosphorylation of and results in increased activity of MAPK1 protein] which results in increased abundance of the compound] (PMID 16674924)
- 2-(2-amino-3-methoxyphenyl)-4H-1-benzopyran-4-one inhibits the reaction [[KNG1 protein results in increased phosphorylation of and results in increased activity of MAPK3 protein] which results in increased abundance of the compound] (PMID 16674924)
- [KNG1 protein results in increased phosphorylation of and results in increased activity of MAPK1 protein] which results in increased abundance of the compound (PMID 16674924)
- [KNG1 protein results in increased phosphorylation of and results in increased activity of MAPK3 protein] which results in increased abundance of the compound (PMID 16674924)
- LYPLA2 protein results in increased hydrolysis of the compound (PMID 25301951)
- 2-(2-amino-3-methoxyphenyl)-4H-1-benzopyran-4-one inhibits the reaction [[Uridine Triphosphate results in increased phosphorylation of and results in increased activity of MAPK1 protein] which results in increased abundance of the compound] (PMID 16674924)
- [Uridine Triphosphate results in increased phosphorylation of and results in increased activity of MAPK1 protein] which results in increased abundance of the compound (PMID 16674924)
- 2-(2-amino-3-methoxyphenyl)-4H-1-benzopyran-4-one inhibits the reaction [[Uridine Triphosphate results in increased phosphorylation of and results in increased activity of MAPK3 protein] which results in increased abundance of the compound] (PMID 16674924)
- [Uridine Triphosphate results in increased phosphorylation of and results in increased activity of MAPK3 protein] which results in increased abundance of the compound (PMID 16674924)

Compound: Arachidonic Acids (MeSH D001095)
